Text mining of the figure suggests these Homo sapiens genes: RAD51C, ATR, ANTXR1, MMAB, SERPINA2, ATM, BRCA2, FANCA, FANCB, FANCC, FANCD2, FANCE, FANCF, FANCG, FANCI, BRIP1, FANCL, FANCM, PALB2, SLX4, ERCC4, RAD51, BRCA1, UBE2T, XRCC2, SLC3A1, BABAM2, BRCC3, ATRIP, RBBP8, BLM, ACOT7, RFC1, SLC19A1, RFC2, RFC3, RFC4, RFC5, MSX2, POMC, CHEK2, BARD1, MLH1, ADAM11, CCL22, ABRAXAS1, NBN, NLRP2, UIMC1, RAD50, MRE11, WARS1, SOAT1, STAT1, STAT2, STAT3, STAT4, STAT6, STAT5A, STAT5B, POU2F1, SLC22A1, GADD45A, IFNG, ATF1, GDNF, E2F1, E2F2, E2F3, E2F4, E2F5, E2F6, E2F7, E2F8, TP53, TP63, TP73, GNAS, GNAL, CDKN1A, TCEAL1, NSG1, H3P16, MLIP, AK6

Caption: Different enrichments of CNA facilitator genes for amplification/insertion CNA and for deletion CNA (A) IPA for amplification/insertion CNA facilitator genes. Replication stress-inducing genes and pathways (e.g., Role of BRCA1 in DNA Damage Response) are enriched. (B) IPA for deletion CNA facilitator genes. Kinetochore Metaphase signaling pathway is shown. Purple highlighting indicates particular genes with significant GE-CNA correlations and/or a cluster of such genes in the IPA pathways.
Paper: Survival-Critical Genes Associated with Copy Number Alterations in Lung Adenocarcinoma. Chinthalapally V. Rao, et al. Cancers (Basel). 2021 Jun;13(11):2586. PMC8197496, F2a
Pathway figure: Survival-Critical Genes Associated with Copy Number Alterations in Lung Adenocarcinoma
